Pathway figure: MicroRNA variants as genetic determinants of bone mass
Paper: MicroRNA variants as genetic determinants of bone mass. Neha S. Dole, et al. Bone. ;84:57-68. PMC4755870, F5
Automatic matches of the figure's words to Homo sapiens gene names (unchecked): SFRP1, CTNNB1, APC, SATB2, RUNX2, HOXA10

Caption: miR-27 fine tunes osteoblast differentiation by positively regulating canonical Wnt signaling and negatively regulating Runx2 activity. miR-27a targets inhibitors of canonical Wnt pathway, APC and sFRP1, as well as promoters of Runx2 activity, SATB2 and Hoxa10. The scope of this figure is limited to include only specific targets discussed in the text.
